Relations of Homo sapiens MIR512-1 in Comparative Toxicogenomics Database, through Pathway Commons

MIR512-1 is affected by benzo[a]pyrene [PMID 27901495].